Pathway figure: NFKB canonical and non-canonical pathways
Paper: Phosphorylation of the Regulators, a Complex Facet of NF-κB Signaling in Cancer. Aishat Motolani, et al. Biomolecules. 2021 Jan;11(1):15. PMC7823564, Figure 1
Text mining of the figure suggests these Homo sapiens genes: EGF, LTB, EGFR, LTBR, CD40, RELB

Caption: Schematic diagram of NF-κB canonical and non-canonical pathways. In the canonical pathway, on the left, the stimulation of receptors by cytokine and growth factors lead to the phosphorylation of IKK complex, which in turn phosphorylates IκBα, leading to its proteasomal degradation. The free p65/p50 dimers of NF-κB then translocate into the nucleus to bind to κB motif and promote NF-κB-dependent gene transcription. On the right, the non-canonical pathway is activated by binding of LTβ, CD40L, and B-cell activating factor (BAFF) to their respective receptors, causing NIK-mediated phosphorylation of IKKα. Phosphorylation of p100 by activated IKKα initiates proteasomal processing of p100 N-terminal to form p52. The p52/RelB dimeric complex then undergoes nuclear translocation and binds to its κB motif, resulting in NF-κB-dependent gene transcription.
